Caption: A schematic diagram of TREM2 modulating the inflammatory response via PI3K/AKT/FoxO3a pathway in microglia. On the left (red), the result is led from the knockdown of TREM2, while on the right (green) the result is caused by the overexpression of TREM2 receptor.
Paper: TREM2 ameliorates neuroinflammatory response and cognitive impairment via PI3K/AKT/FoxO3a signaling pathway in Alzheimer’s disease mice. Yaping Wang, et al. Aging (Albany NY). 2020 Oct 31;12(20):20862-20879. PMC7655179, F8
Pathway figure: Schematic diagram of TREM2 modulating the inflammatory response via PI3K/AKT/FoxO3a pathway in microglia
